midnolin
KEGG ortholog K29091
Symbol: MIDN

Genes in model organisms
  Drosophila melanogaster (fruit fly): stx
